Organism: Homo sapiens
Source: PhosphoSitePlus disease-associated sites

Proteins with decreased modification (1):
- TNNT2 (troponin T2, cardiac type): S208-p decreased; PMID 20418543

Disease: LVR
